Curated chemical-gene interactions, Comparative Toxicogenomics Database
Organism: Homo sapiens

Interactions in context:
- the compound binds to and results in decreased activity of ACHE protein (PMID 20417629)
- the compound inhibits the reaction [cyclohexyl methylphosphonofluoridate results in decreased activity of ACHE protein] (PMID 26210933)
- the compound inhibits the reaction [Paraoxon results in decreased activity of ACHE protein] (PMID 26210933)
- the compound inhibits the reaction [tabun results in decreased activity of ACHE protein] (PMID 26210933)
- the compound inhibits the reaction [tabun results in decreased activity of BCHE protein] (PMID 20206154)

Compound: K127 compound (MeSH C530922)
